USP25 Regulates the Proliferation and Apoptosis of Ovarian Granulosa Cells in Polycystic Ovary Syndrome by Modulating the PI3K/AKT Pathway via Deubiquitinating PTEN
USP25 Regulates the Proliferation and Apoptosis of Ovarian Granulosa Cells in Polycystic Ovary Syndrome by Modulating the PI3K/AKT Pathway via Deubiquitinating PTEN. Yue Gao, et al. Front Cell Dev Biol. 2021;9:779718. PMC8599287, F7

Proposed model of the effect of USP25 during PCOS pathogenesis. Upregulated USP25 expression in the GCs of women with PCOS inhibits the ubiquitination of PTEN. Increased expression of PTEN negatively regulates the PI3K/AKT signaling pathway, thereby inhibiting granulosa cell proliferation and promoting granulosa cell apoptosis, leading to the development of PCOS.

Text mining of the figure suggests these Homo sapiens genes: USP25, CDK1, PTEN, CDK4
